BAD with phosphate (Bcl2-associated agonist of cell death, BAD, UniProt Q92934)

Organism: Homo sapiens
Cofactors: Phosphate

Function:
Promotes cell death. Successfully competes for the binding to Bcl-X(L), Bcl-2 and Bcl-W, thereby affecting the level of heterodimerization of these proteins with BAX. Can reverse the death repressor activity of Bcl-X(L), but not that of Bcl-2 (By similarity). Appears to act as a link between growth factor receptor signaling and the apoptotic pathways

Reactions it takes part in:
AKT1_phosphate-phosphate complex + Bcl2-associated agonist of cell death => BAD with phosphate